EC 3.2.1.35: hyaluronoglucosaminidase (BRENDA) (part 8 of 10)
Reaction: hyaluronic acid hexasaccharide + H2O = hyaluronic acid disaccharide + hyaluronic acid tetrasaccharide

Temperature optimum:
- 10-30 °C; Chersonesometrus fulvipes [Ramanaiah 1990]
- 22 °C (assay at room temperature); Bos taurus [Okorukwu 2003]
- 37 °C; Mus musculus, Palamneus gravimanus, Hippasa partita, Bos taurus, Synanceia verrucosa, Crotalus durissus terrificus, Bos grunniens, Bungarus caeruleus [Maingonnat 2003, Morey 2006, Nagaraju 2007, Kakizaki 2010, Madokoro 2011, Bordon 2012, Li 2014, Bhavya 2016]
- 37 °C (assay); Bos taurus [Asteriou 2001]
- 37 °C (assay at); Homo sapiens, Bos taurus, Oryctolagus cuniculus, Mus musculus, Macaca sp., Bothrops asper, Protobothrops flavoviridis, Crotalus atrox, Daboia russelii, Protobothrops mucrosquamatus, Gloydius blomhoffii, Naja naja, Echis carinatus, Naja melanoleuca, Naja kaouthia, Naja sputatrix, Vipera elegans, Echis pyramidum leakeyi, Echis carinatus sochureki, Protobothrops elegans, jaagsiekte sheep retrovirus, Apis mellifera, Mesobuthus martensii, Culex quinquefasciatus, Ctenocephalides felis, Phlebotomus papatasi, Eusimulium latipes, Chrysops viduatus, Simulium ornatum, Culicoides kibunensis, Potamotrygon motoro [Toida 1999, Ikegami-Kawai 2002, Takahashi 2003, Maksimenko 2003, Ling 2003, Maksimenko 2001, Rahmanian 2002, Li 2002, Girish 2002, Girish 2005b, Girish 2004, Vigdorovich 2005, Salmen 2005, Monzon 2008, Zhang 2009, Zhang 2008, Feng 2008, Chen 2008, Sharma 2009, Kaessler 2008, Bralley 2008, Deschrevel 2008b, Volfova 2008, Magalhaes 2008]
- 37-40 °C; Synanceia horrida [Poh 1992]
- 40 °C; Bothrops atrox [Vivas-Ruiz 2019]
- 40 °C (maximal activity); Potamotrygon motoro [Magalhaes 2008]
- 40-45 °C; Streptococcus dysgalactiae [Sting 1990]
- 43 °C; Talaromyces purpureogenus [Bakke 2011]
- 45 °C (sharp decrease of activity above); Nephrops norvegicus [Krishnapillai 1999]
- 50 °C (optimal activity); Mesobuthus martensii [Feng 2008]
- 62 °C; Apis mellifera, synthetic construct [Reitinger 2008]

Temperature range:
- 10-45 °C (active between 10°C and 45°C); Bungarus caeruleus [Bhavya 2016]
- 20-50 °C (20°C: about 40% of maximal activity, 50°C: about 40% of maximal activity); Bothrops atrox [Vivas-Ruiz 2019]
- 20-55 °C (more than 50% activity between 20 and 55°C. Activity is abolished at 60°C); Bos grunniens [Li 2014]
- 25-50 °C (more than 50% activity between 25 and 50°C); Crotalus durissus terrificus [Bordon 2012]
- 26-50 °C; Synanceia horrida [Poh 1992]
- 37-46 °C (more than 80% of maximum activity within); Talaromyces purpureogenus [Bakke 2011]
- 4-90 °C; Apis mellifera [Reitinger 2008]
- 4-90 °C (34% activity at temperatures as low as 4°C still exhibits hydrolase activity at 90°C to an extent of 19% in comparison to the optimum); Apis mellifera, synthetic construct [Reitinger 2008]

pI:
- 5.1 (isoelectric focusing, 6 isoforms); Macaca sp. [Li 2002]
- 9.2 (isoelectric focusing); Naja naja [Girish 2004]
- 9.7 (isoelectric focusing, isozyme NNH2); Naja naja [Girish 2005a]

pH stability:
- 3 (unstable below); Capra hircus, Bubalus sp. [Anand 1977]
- 3-8 (native and recombinant enzyme exhibit activity); Apis mellifera, synthetic construct [Reitinger 2008]
- 3.7 (HAase activity is only detectable in acidic conditions of a pH 3.7 buffer); Homo sapiens [Christopoulos 2006]
- 4-6 (stable within); Chersonesometrus fulvipes [Ramanaiah 1990]
- 4.9 (no activity above); Homo sapiens [Maingonnat 1998]
- 5 (no detectable activity at pH 5.0 or above); Mus musculus [Hemming 2008]
- 5 (stable at pH 5.0 for 40 h, with a slight decrease after 160 h incubation); Bothrops atrox [Vivas-Ruiz 2019]
- 5.1-5.9 (human serum hyaluronidase 1 is inactive above pH 5.1, while human serum hyaluronidase 1 variant HYAL1DELTAL exhibits activity up to pH 5.9); Homo sapiens [Reitinger 2009]

Thermal stability:
- 30 °C (enzyme is stable for at least 30 min when incubated at 20°C and 30°C); Potamotrygon motoro [Magalhaes 2008]
- 30-40 °C (stable, purified enzyme); Palamneus gravimanus [Morey 2006]
- 4-90 °C (34% activity at temperatures as low as 4°C still exhibits hydrolase activity at 90°C to an extent of 19% in comparison to the optimum); Apis mellifera, synthetic construct [Reitinger 2008]
- 40 °C (enzyme loses 70% of the activity at 40°C); Potamotrygon motoro [Magalhaes 2008]
- 50 °C (1 h, pH 3.0, more than 95% of initial activity); Talaromyces purpureogenus [Bakke 2011]
- 50 °C (in the presence of gelatin twice as active as at 37°C); Bos taurus [Meyer 1952]
- 60 °C (inactivation); Mus musculus [Maingonnat 2003]
- 65 °C (complete inactivation above); Bos taurus [Meyer 1952]
- 90 °C (19% activity at 90°C); Apis mellifera [Reitinger 2008]

Stability:
- adding bovine serum albumin (1.0 mg/ml) to the enzyme sample prior to freezing results in complete retention of enzyme activity; Bos grunniens [Li 2014]
- at room temperature activity rapidly lost, addition of a peptide derived from gelatin increases stability; Bos taurus [Meyer 1952]
- enzyme activity lost by freezing, addition of bovine serum albumin or 1% dimethylsulfoxide, v/v, prevents inactivation; Nephrops norvegicus [Krishnapillai 1999]
- extremely labile, addition of 1% bovine serum albumin prevents inactivation for more than 1 month at -70°C; Synanceia horrida [Poh 1992]
- NaCl stabilizes at 0.15 M; Palamneus gravimanus [Morey 2006]

Storage:
- -20°C, purified enzyme, 0.15 M NaCl, stable for 2 months; Palamneus gravimanus [Morey 2006]
- 22°C, 100 mM sodium acetate buffer (pH 3.8) containing 150 mM NaCl, 4 weeks, 58% activity retained; Bos grunniens [Li 2014]
- 4°C, 100 mM sodium acetate buffer (pH 3.8) containing 150 mM NaCl, 4 weeks, 92% activity retained; Bos grunniens [Li 2014]
- 4°C, 72 h; Chrysaora quinquecirrha [Long-Rowe 1994]
- 4°C, purified enzyme, 0.15 M NaCl, stable for 1 month; Palamneus gravimanus [Morey 2006]
- 7°C, purification buffer, 60 days, remains stable; Crotalus durissus terrificus [Bordon 2012]

Crystal structure:
- 8-10 mg/ml purified recombinant enzyme, with or wihtout hexameric hyaluronic acid, in 5 mM sodium acetate, pH 5.4, hanging drop vapour diffusion method, 20°C, for triclinic crystals, equal volume of protein solution with reservoir solution containing 30% PEG 8000, 0.1 M sodium cacodylate, pH 6.5, 0.2 M ammonium sulfate, equilibration against the reservoir solution, 6-8 months, for monoclinic crystal growth within several days, 10% PEG 6000, 1.0 M NaCl, 20 mM acetic acid, pH 4.2 is used for mixing and equilibration, X-ray diffraction structure determination and analysis at 1.6-2.7 A resolution; Apis mellifera [Markovic-Housley 2000]
- hanging drop vapour diffusion method with mother liquor containing 1.5 M NaCl, 10% (v/v) ethanol, and 1/10 volume of 30% (w/v) galactose, at pH 4.6; Homo sapiens [Chao 2007]
- three-dimensional structure analysis; Bos taurus, Apis mellifera [Stern 2006]

Cloning:
- 3XFLAG tag; Caenorhabditis elegans [Kaneiwa 2008]
- cloning of core nucleotide sequence in two fused fragments, PH-20 gene DNA and amino acid sequence determination and analysis, sequence comparisons and phylogenetic analysis; Bos taurus [Chowpongpang 2004]
- DNA and amino acid sequence analysis, expression as active C-terminally His-tagged enzyme in insect cells via baculovirus infection; Apis mellifera [Markovic-Housley 2000]
- DNA and amino acid sequence determination and analysis, expressed by injection of mRNA in frog oocytes on the outer surface of the cell membrane; Xenopus laevis [Reitinger 2001]
- DNA and amino acid sequence determination and analysis, in vitro translation; Homo sapiens [Lokeshwar 2002]
- expressed in 22Rv1 human prostate adenomacarcinoma cells and in HEK-293 human embryonic kidney cells as a N-terminal FLAG fusion protein. Abundant soluble FLAG-tagged Hyal1 is secreted to the conditioned cell culture media of transfectants; Homo sapiens [Zhang 2009]
- expressed in baby hamster kidney cells; Mus musculus [Hemming 2008]
- expressed in COS-7 cells; Mus musculus, Homo sapiens [Kaneiwa 2012]
- expressed in Drosophila melanogaster Schneider 2 cells; Homo sapiens [Chao 2007]
- expressed in Escherichia coli and in Xenopus laevis oocytes; Homo sapiens [Reitinger 2009]
- expressed in Escherichia coli BL21(DE3)pLysS cells; Loxosceles intermedia [Ferrer 2013]
- expressed in Escherichia coli BL21(DE3)RIL cells and Drosophila melanogaster Schneider-2 cells; Homo sapiens [Hofinger 2007]
- expressed in Pichia pastoris; Bos taurus [Jin 2014]
- expressed in Pichia pastoris strain GS115; Apis mellifera [Reitinger 2008]
- expressed in S-2 cells; Homo sapiens [Vigdorovich 2007]
- expression in Escherichia coli; Talaromyces purpureogenus [Bakke 2011]
- expression in human bronchial epithelial cell (HBE); Homo sapiens [Monzon 2008]
- expression in Pichia pastoris GS115, expression vector pPIC9, together with human serum albumin, expression in Escherichia coli BL21 DE3, vector pMW172, fusion protein; Apis mellifera [Reitinger 2008]
- expression of His6-tagged viral enzyme via baculovirus transfection in Spodoptera frugiperda Sf9 insect cells, the His-tag replaces the GPI anchor of the enzyme to make it soluble; jaagsiekte sheep retrovirus [Vigdorovich 2005]
- FLAG-tag; Homo sapiens [Zhang 2009]
- gene mgea5, DNA sequence determination and analysis, genomic organization on chromosome 10, 2 splice variants, one missing a putative acetyltransferase domain of the enzyme; Homo sapiens [Comtesse 2001]
- genes HYAL1, HYAL2, and HYAL3 are clustered on chromosome SSC13q21, DNA and amino acid sequence determination and analysis; Sus scrofa [Gatphayak 2005]
- genes HYAL1, HYAL2, and HYAL3 clustered on chromosome SSC13q21, DNA and amino acid sequence determination and analysis; Sus scrofa [Gatphayak 2005]
- isozymes are clustered on chromosome 9F1-F2 and 6A2, expression profiles; Mus musculus [Stern 2006]
- isozymes Hyal1-Hyal4, sequence comparison, the genes encoding isozymes Hyal1-Hyal3 are tightly clustered on chromosome 3q21.3, Hyal4 and HPH-20 are clustered on 7q31.3, expression profiles; Homo sapiens [Stern 2006]
- precursor from venom gland, DNA and amino acid sequence determination and analysis, phylogenetic analysis and sequence comparisons, functional expression of His-tagged enzyme in insect cells, but not in Escherichia coli, and secretion of the recombinant enzyme, overview; Synanceia horrida [Ng 2005]
- the bovine SPAM1 open reading frame is cloned into the mammalian expression vector pCXN2 and then transfected to the HEK293 cell line; Bos taurus [Park 2018]
- transfection of COS-7 cell; Homo sapiens [Andre 2011]
- transient expression in Nicotiana benthamiana; Homo sapiens [Jung 2010]
- using the information of preferred Pichia pastoris codons as provided by Genscript, Inc., the native sequence is de novo synthesized to create a fully codon-optimized cDNA (Hya delta c) and the synthetic gene is expressed in Pichia; synthetic construct [Reitinger 2008]

Purification:
- 25.6fold to homogeneity from venom by gel filtration and ion exchange chromatography; Palamneus gravimanus [Morey 2006]
- according to their inhibition activity for hyaluronidases, 6-chloromethyluracil and 2-aminobenzimidazole are coupled with sepharose beads for the affinity adsorption of bovine hyaluronidase-1. In good accordance with structural simulation, the ligands designed from 2-aminobenzimidazole show much higher specificity for the target enzyme, because they had more H bonds and pi-pi interactions with target sites. After optimization, through one step of affinity adsorption with sorbent L-4, bovine hyaluronidase can be isolated from the supernatant of bovine testes extract, with purity and recovery up to 96.4% and 89.4%, respectively. Based on the less steps of purification, short time consuming, higher purity, and higher activity recoveries, industrial application of this method is of great potential; Bos taurus [Xin 2018]
- ammonium sulfate precipitation and Ni-ion metal affinity chromatography; Homo sapiens [Hofinger 2007]
- by ion exchange chromatography at pH 5.0; Apis mellifera, synthetic construct [Reitinger 2008]
- Chelating Sepharose Fast Flow column chromatography and Sephacryl S200 gel filtration; Homo sapiens [Chao 2007]
- CM-cellulose-52 column chromatography, phenyl-Sepharose column chromatography, and Sephacryl S-100 gel filtration; Crotalus durissus terrificus [Bordon 2012]
- commercial product; Bos taurus [Kim 2009]
- from sperm surface by treatment with phosphatidylinositol-specific phospholipase C; Macaca sp. [Li 2002]
- from venom; Agkistrodon contortrix contortrix [Kudo 2001]
- further purification of the commercial preparation; Bos taurus [Maksimenko 2003, Maksimenko 2001]
- heparin-Sepharose column chromatography; Sus scrofa [Cibulkova 2007]
- HiTrap HP SP column chromatography; Apis mellifera [Reitinger 2008]
- HiTrap Q column chromatography and Superdex 200 HR 10/30 gel filtration; Homo sapiens [Vigdorovich 2007]
- Hyal2 is strongly associated with cell membrane fractions from which it can be extracted using a Triton X-114 treatment, but not an osmotic shock or an alkaline carbonate solution. Treatment of membrane preparations with phosphatidylinositol-specific phospholipase C releases immunoreactive Hyal2 into the aqueous phase. The protein is attached to the membrane through a functional GPI anchor. Hyal2 transfected in COS-7 cells is associated with detergent-resistant, cholesterol-rich membranes known as lipid rafts; Homo sapiens [Andre 2011]
- isozymes NNH1 and NNH2 33fold and 26fold, respectively, from venom by gel filtration and ion exchange chromatography; Naja naja [Girish 2004]
- native enzyme; Talaromyces purpureogenus [Bakke 2011]
- native enzyme from lyophilized venom by affinity chromatography; Synanceia horrida [Ng 2005]
- native isozyme NNH1 33fold to homogeneity from venom by successive gel filtration and ion exchange chromatography; Naja naja [Girish 2005b]
- native isozyme NNH2 26fold to homogeneity from venom by successive gel filtration and ion exchange chromatography; Naja naja [Girish 2005a]
- partial; Nephrops norvegicus, Homo sapiens, Mus musculus, Chrysaora quinquecirrha, Ovis aries aries, Bos taurus, Synanceia verrucosa [Krishnapillai 1999, Maingonnat 1998, Thaler 1995, Long-Rowe 1994, Morton 1973, Meyer 1952, Madokoro 2011]
- purified by gel filtration on Sephacryl S-100 and ion-exchange chromatography on SP-Sepharose. Procedure provides 376.4fold purification with a 2.94% yield; Potamotrygon motoro [Magalhaes 2008]
- recombinant His-tagged enzyme; Apis mellifera [Markovic-Housley 2000]
- recombinant His6-tagged viral enzyme from insect cells by metal affinity chromatography, ultrafiltration, and gel filtration; jaagsiekte sheep retrovirus [Vigdorovich 2005]
- recombinant protein; Homo sapiens [Jung 2010]
- Sephadex G-100 column chromatography and CM-Sephadex C-25 column chromatography; Hippasa partita [Nagaraju 2007]
- Sephadex G-50 gel filtration; Tityus serrulatus [Horta 2014]
- SP Sepharose column chromatography and Sephacryl S-100 gel filtration; Bos grunniens [Li 2014]
- to homogeneity, 2step chromatography; Synanceia horrida, Chersonesometrus fulvipes [Poh 1992, Ramanaiah 1990]
- to homogeneity, chromatography steps; Homo sapiens [Schwartz 1996, Afify 1993]
- to homogeneity, chromatography, isoelectric focusing; Streptococcus dysgalactiae [Sting 1990]
- using successive chromatography: gel filtration, anion exchange chromatography, cation exchange chromatography, reversed-phase HPLC; Mesobuthus martensii [Feng 2008]

References:
[Toida 1999] Toida, T.; Ogita, Y.; Suzuki, A.; Toyoda, H.; Imanari, T. Inhibition of hyaluronidase by fully O-sulfonated glycosaminoglycans (1999), Arch. Biochem. Biophys., 370, 176-182.
[Krishnapillai 1999] Krishnapillai, A.M.; Taylor, K.D.A.; Morris, A.E.J.; Quantick, P.C. Characterisation of Norway lobster (Nephrops norvegicus) hyaluronidase and comparison with sheep and bovine testicular hyaluronidase (1999), Food Chem., 65, 515-521.
[Maingonnat 1998] Maingonnat, C.; Victor, R.; Bertrand, P.; Courel, M.N.; Maunoury, R.; Delpech, B. Activation and inhibition of human cancer cell hyaluronidase by proteins (1998), Anal. Biochem., 268, 30-34.
[Schwartz 1996] Schwartz, D.M.; Shuster, S.; Jumper, M.D.; Chang, A.; Stern, R. Human vitreous hyaluronidase: isolation and characterization (1996), Curr. Eye Res., 15, 1156-1162.
[Thaler 1995] Thaler, C.D.; Cardullo, R.A. Biochemical characterization of a glycosylphosphatidyl-inositol-linked hyaluronidase on mouse sperm (1995), Biochemistry, 34, 7788-7795.
[Long-Rowe 1994] Long-Rowe, K.O.; Burnett, J.W. Characteristics of hyaluronidase and hemolytic activity in fishing tentacle nematocyst venom of Chrysaora quinquecirrha (1994), Toxicon, 32, 165-174.
[Afify 1993] Afify, A.M.; Stern, M.; Guntenhöner, M.; Stern, R. Purification and characterization of human serum hyaluronidase (1993), Arch. Biochem. Biophys., 305, 434-441.
[Poh 1992] Poh, C.H.; Yuen, R.; Chung, M.C.M.; Khoo, H.E. Purification and partial characterization of hyaluronidase from stonefish (Synanceja horrida) venom (1992), Comp. Biochem. Physiol. B, 101, 159-163.
[Sting 1990] Sting, R.; Schaufuss, P.; Blobel, H. Isolation and characterization of hyaluronidases from Streptococcus dysgalactiae, S. zooepidemicus and S. equi (1990), Zentralbl. Bakteriol., 272, 276-282.
[Ramanaiah 1990] Ramanaiah, M.; Parthasarathy, P.R.; Venkaiah, B. Isolation end characterization of hyaluronidase from scorpion (Heterometrus fulvipes) venom (1990), Biochem. Int., 20, 301-310.
[Anand 1977] Anand, S.R.; Kaur, S.P.; Chaudhry, P.S. Distribution of beta-N-acetylglucosaminidase, hyaluronoglucosaminidase and acrosin in buffalo and goat spermatozao (1977), Hoppe-Seyler's Z. Physiol. Chem., 358, 685-688.
[Morton 1973] Morton, D.B. Purification and properties of ovine testicular hyaluronidase (1973), Biochem. Soc. Trans., 1, 385.
[Meyer 1952] Meyer, K.; Rapport, M.M. Hyaluronidases (1952), Adv. Enzymol. Relat. Subj. Biochem., 13, 199-236.
[Asteriou 2001] Asteriou, T.; Deschrevel, B.; Delpech, B.; Bertrand, P.; Bultelle, F.; Merai, C.; Vincent, J.C. An improved assay for the N-Acetyl-D-glucosamine reducing ends of polysaccharides in the presence of proteins (2001), Anal. Biochem., 293, 53-59.
[Ikegami-Kawai 2002] Ikegami-Kawai, M.; Takahashi, T. Microanalysis of hyaluronan oligosaccharides by polyacrylamide gel electrophoresis and its application to assay of hyaluronidase activity (2002), Anal. Biochem., 311, 157-165.
[Takahashi 2003] Takahashi, T.; Ikegami-Kawai, M.; Okuda, R.; Suzuki, K. A fluorometric Morgan-Elson method for hyaluronidase activity (2003), Anal. Biochem., 322, 257-263.
[Kudo 2001] Kudo, K.; Tu, A.T. Characterization of hyaluronidase isolated from Agkistrodon contortrix contortrix (Southern Copperhead) venom (2001), Arch. Biochem. Biophys., 386, 154-162.
[Comtesse 2001] Comtesse, N.; Maldener, E.; Meese, E. Identification of a nuclear variant of MGEA5, a cytoplasmic hyaluronidase and a beta-N-acetylglucosaminidase (2001), Biochem. Biophys. Res. Commun., 283, 634-640.
[Maksimenko 2003] Maksimenko, A.V.; Schechilina, Y.V.; Tischenko, E.G. Role of glycosaminoglycan microenvironment of hyaluronidase in regulation of its endoglycosidase activity (2003), Biochemistry (Moscow), 68, 1055-1062.
[Ling 2003] Ling, S.K.; Tanaka, T.; Kouno, I. Effects of iridoids on lipoxygenase and hyaluronidase activities and their activation by beta-glucosidase in the presence of amino acids (2003), Biol. Pharm. Bull., 26, 352-356.
[Maingonnat 2003] Maingonnat, C.; Courel, M.N.; Bertrand, P.; Vincent, J.C.; Sesboue, R.; Delpech, B. Hyaluronidase in sera of tumour-bearing nude mice (2003), Biomarkers, 8, 333-338.
[Maksimenko 2001] Maksimenko, A.V.; Petrova, M.L.; Tischenko, E.G.; Schechilina, Y.V. Chemical modification of hyaluronidase regulates its inhibition by heparin (2001), Eur. J. Pharm. Biopharm., 51, 33-38.
[Reitinger 2001] Reitinger, S.; Müllegger, J.; Lepperdinger, G. Xenopus kidney hyaluronidase-1 (XKH1), a novel type of membrane-bound hyaluronidase, solely degrades hyaluronan at neutral pH (2001), FEBS Lett., 505, 213-216.
[Rahmanian 2002] Rahmanian, M.; Heldin, P. Testicular hyaluronidase induces tubular structures of endothelial cells grown in three-dimensional collagen gel through a CD44-mediated mechanism (2002), Int. J. Cancer, 97, 601-607.
[Li 2002] Li, M.W; Yudin, A.I.; Robertson, K.R.; Cherr, G.N.; Overstreet, J.W. Importance of glycosylation and disulfide bonds in hyaluronidase activity of macaque sperm surface PH-20 (2002), J. Androl., 23, 211-219.
[Lokeshwar 2002] Lokeshwar, V.B.; Schroeder, G.L.; Carey, R.I.; Soloway, M.S.; Iida, N. Regulation of hyaluronidase activity by alternative mRNA splicing (2002), J. Biol. Chem., 277, 33654-33663.
[Okorukwu 2003] Okorukwu, O.; Vercruysse, K.P. Effects of ascorbic acid and analogs on the activity of testicular hyaluronidase and hyaluronan lyase on hyaluronan (2003), J. Enzyme Inhib. Med. Chem., 18, 377-382.
[Girish 2002] Girish, K.S.; Jagadeesha, D.K.; Rajeev, K.B.; Kemparaju, K. Snake venom hyaluronidase: an evidence for isoforms and extracellular matrix degradation (2002), Mol. Cell. Biochem., 240, 105-110.
[Markovic-Housley 2000] Markovic-Housley, Z.; Miglierini, G.; Soldatova, L.; Rizkallah, P.J.; Muller, U.; Schirmer, T. Crystal structure of hyaluronidase, a major allergen of bee venom (2000), Structure, 8, 1025-1035.
[Girish 2005a] Girish, K.S.; Kemparaju, K. A low molecular weight isoform of hyaluronidase: purification from Indian cobra (Naja naja) venom and partial characterization (2005), Biochemistry (Moscow), 70, 708-712.
[Girish 2005b] Girish, K.S.; Kemparaju, K. Inhibition of Naja naja venom hyaluronidase by plant-derived bioactive components and polysaccharides (2005), Biochemistry (Moscow), 70, 948-952.
[Girish 2004] Girish, K.S.; Shashidharamurthy, R.; Nagaraju, S.; Gowda, T.V.; Kemparaju, K. Isolation and characterization of hyaluronidase a "spreading factor" from Indian cobra (Naja naja) venom (2004), Biochimie, 86, 193-202.
[Chowpongpang 2004] Chowpongpang, S.; Shin, H.S.; Kim, E.K. Cloning and characterization of the bovine testicular PH-20 hyaluronidase core domain (2004), Biotechnol. Lett., 26, 1247-1252.
[Stern 2006] Stern, R.; Jedrzejas, M.J. Hyaluronidases: their genomics, structures, and mechanisms of action (2006), Chem. Rev., 106, 818-839.
[Gatphayak 2005] Gatphayak, K.; Knorr, C.; Beck, J.; Brenig, B. Molecular characterization of porcine hyaluronidase genes 1, 2, and 3 clustered on SSC13q21 (2005), Cytogenet. Genome Res., 109, 535.
[Ng 2005] Ng, H.C.; Ranganathan, S.; Chua, K.L.; Khoo, H.E. Cloning and molecular characterization of the first aquatic hyaluronidase, SFHYA1, from the venom of stonefish (Synanceja horrida) (2005), Gene, 346, 71-81.
[Vigdorovich 2005] Vigdorovich, V.; Strong, R.K.; Miller, A.D.; J. Virol. 79, 79-86 (2005) Expression and characterization of a soluble, active form of the jaagsiekte sheep retrovirus receptor, Hyal2
[Salmen 2005] Salmen, S.; Hoechstetter, J.; Kaesbauer, C.; Paper, D.H.; Bernhardt, G.; Buschauer, A. Sulphated oligosaccharides as inhibitors of hyaluronidases from bovine testis, bee venom and Streptococcus agalactiae (2005), Planta Med., 71, 727-732.
[Morey 2006] Morey, S.S.; Kiran, K.M.; Gadag, J.R. Purification and properties of hyaluronidase from Palamneus gravimanus (Indian black scorpion) venom (2006), Toxicon, 47, 188-195.
[Chao 2007] Chao, K.L.; Muthukumar, L.; Herzberg, O. Structure of human hyaluronidase-1, a hyaluronan hydrolyzing enzyme involved in tumor growth and angiogenesis (2007), Biochemistry, 46, 6911-6920.
[Christopoulos 2006] Christopoulos, T.A.; Papageorgakopoulou, N.; Theocharis, D.A.; Mastronikolis, N.S.; Papadas, T.A.; Vynios, D.H. Hyaluronidase and CD44 hyaluronan receptor expression in squamous cell laryngeal carcinoma (2006), Biochim. Biophys. Acta, 1760, 1039-1045.
[Hofinger 2007] Hofinger, E.S.; Spickenreither, M.; Oschmann, J.; Bernhardt, G.; Rudolph, R.; Buschauer, A. Recombinant human hyaluronidase Hyal-1: insect cells versus Escherichia coli as expression system and identification of low molecular weight inhibitors (2007), Glycobiology, 17, 444-453.
[Hemming 2008] Hemming, R.; Martin, D.C.; Slominski, E.; Nagy, J.I.; Halayko, A.J.; Pind, S.; Triggs-Raine, B. Mouse Hyal3 encodes a 45-56 kDa glycoprotein whose overexpression increases hyaluronidase 1 activity in cultured cells (2008), Glycobiology, 18, 280-289.
[Vigdorovich 2007] Vigdorovich, V.; Miller, A.D.; Strong, R.K. Ability of hyaluronidase 2 to degrade extracellular hyaluronan is not required for its function as a receptor for Jaagsiekte sheep retrovirus (2007), J. Virol., 81, 3124-3129.
[Reitinger 2008] Reitinger, S.; Boroviak, T.; Laschober, G.T.; Fehrer, C.; Muellegger, J.; Lindner, H.; Lepperdinger, G. High-yield recombinant expression of the extremophile enzyme, bee hyaluronidase in Pichia pastoris (2008), Protein Expr. Purif., 57, 226-233.
[Cibulkova 2007] Cibulkova, E.; Manaskova, P.; Jonakova, V.; Ticha, M. Preliminary characterization of multiple hyaluronidase forms in boar reproductive tract (2007), Theriogenology, 68, 1047-1054.
[Nagaraju 2007] Nagaraju, S.; Devaraja, S.; Kemparaju, K. Purification and properties of hyaluronidase from Hippasa partita (funnel web spider) venom gland extract (2007), Toxicon, 50, 383-393.
[Monzon 2008] Monzon, M.E.; Manzanares, D.; Schmid, N.; Casalino-Matsuda, S.M.; Forteza, R.M. Hyaluronidase expression and activity is regulated by pro-inflammatory cytokines in human airway epithelial cells (2008), Am. J. Respir. Cell Mol. Biol., 39, 289-295.
[Kaneiwa 2008] Kaneiwa, T.; Yamada, S.; Mizumoto, S.; Montano, A.M.; Mitani, S.; Sugahara, K. Identification of a novel chondroitin hydrolase in Caenorhabditis elegans (2008), J. Biol. Chem., 283, 14971-14979.
[Zhang 2009] Zhang, L.; Bharadwaj, A.G.; Casper, A.; Barkley, J.; Barycki, J.J.; Simpson, M.A. Hyaluronidase activity of human hyal1 requires active site acidic and tyrosine residues (2009), J. Biol. Chem., 284, 9433-9442.
[Zhang 2008] Zhang, L.S.; Mummert, M.E. Development of a fluorescent substrate to measure hyaluronidase activity (2008), Anal. Biochem., 379, 80-85.
[Feng 2008] Feng, L.; Gao, R.; Gopalakrishnakone, P. Isolation and characterization of a hyaluronidase from the venom of Chinese red scorpion Buthus martensi (2008), Comp. Biochem. Physiol. C, 148, 250-257.
[Chen 2008] Chen, F.; Kakizaki, I.; Yamaguchi, M.; Kojima, K.; Takagaki, K.; Endo, M. Novel products in hyaluronan digested by bovine testicular hyaluronidase (2008), Glycoconj. J., 26, 559-566.
[Sharma 2009] Sharma, R.; Mahadeswaraswamy, Y.H.; Harish Kumar, K.; Devaraja, S.; Kemparaju, K.; Vishwanath, B.S.; Girish, K.S. Effect of anticoagulants on the plasma hyaluronidase activities (2009), J. Clin. Lab. Anal., 23, 29-33.
[Kaessler 2008] Kaessler, A.; Nourrisson, M.R.; Duflos, M.; Jose, J. Indole carboxamides inhibit bovine testes hyaluronidase at pH 7.0 and indole acetamides activate the enzyme at pH 3.5 by different mechanisms (2008), J. Enzyme Inhib. Med. Chem., 23, 719-727.
[Bralley 2008] Bralley, E.; Greenspan, P.; Hargrove, J.L.; Hartle, D.K. Inhibition of hyaluronidase activity by select sorghum brans (2008), J. Med. Food, 11, 307-312.
[Deschrevel 2008b] Deschrevel, B.; Tranchepain, F.; Vincent, J.C. Chain-length dependence of the kinetics of the hyaluronan hydrolysis catalyzed by bovine testicular hyaluronidase (2008), Matrix Biol., 27, 475-486.
[Volfova 2008] Volfova, V.; Hostomska, J.; Cerny, M.; Votypka, J.; Volf, P. Hyaluronidase of bloodsucking insects and its enhancing effect on leishmania infection in mice (2008), PLoS Negl. Trop. Dis., 2, e294.
[Magalhaes 2008] Magalhaes, M.R.; da Silva, N.J.; Ulhoa, C.J. A hyaluronidase from Potamotrygon motoro (freshwater stingrays) venom: isolation and characterization (2008), Toxicon, 51, 1060-1067.
[Kim 2009] Kim, J.W.; Kim, J.H.; Chung, S.J.; Chung, B.H. An operationally simple colorimetric assay of hyaluronidase activity using cationic gold nanoparticles (2009), Analyst, 134, 1291-1293.
[Reitinger 2009] Reitinger, S.; Muellegger, J.; Greiderer, B.; Nielsen, J.E.; Lepperdinger, G. Designed human serum hyaluronidase 1 variant, HYAL1DeltaL, exhibits activity up to pH 5.9 (2009), J. Biol. Chem., 284, 19173-19177.
[Andre 2011] Andre, B.; Duterme, C.; Van Moer, K.; Mertens-Strijthagen, J.; Jadot, M.; Flamion, B. Hyal2 is a glycosylphosphatidylinositol-anchored, lipid raft-associated hyaluronidase (2011), Biochem. Biophys. Res. Commun., 411, 175-179.
[Kakizaki 2010] Kakizaki, I.; Ibori, N.; Kojima, K.; Yamaguchi, M.; Endo, M. Mechanism for the hydrolysis of hyaluronan oligosaccharides by bovine testicular hyaluronidase (2010), FEBS J., 277, 1776-1786.
[Bakke 2011] Bakke, M.; Kamei, J.; Obata, A. Identification, characterization, and molecular cloning of a novel hyaluronidase, a member of glycosyl hydrolase family 16, from Penicillium spp. (2011), FEBS Lett., 585, 115-120.
[Jung 2010] Jung, Y.; Jung, M.Y.; Park, J.H.; Jung, G.C.; Hong, Y.S.; Yeom, C.H.; Lee, S. Production of human hyaluronidase in a plant-derived protein expression system: plant-based transient production of active human hyaluronidase (2010), Protein Expr. Purif., 74, 181-188.
[Madokoro 2011] Madokoro, M.; Ueda, A.; Kiriake, A.; Shiomi, K. Properties and cDNA cloning of a hyaluronidase from the stonefish Synanceia verrucosa venom (2011), Toxicon, 58, 285-292.
[Bordon 2012] Bordon, K.C.; Perino, M.G.; Giglio, J.R.; Arantes, E.C. Isolation, enzymatic characterization and antiedematogenic activity of the first reported rattlesnake hyaluronidase from Crotalus durissus terrificus venom (2012), Biochimie, 94, 2740-2748.
[Kaneiwa 2012] Kaneiwa, T.; Miyazaki, A.; Kogawa, R.; Mizumoto, S.; Sugahara, K.; Yamada, S. Identification of amino acid residues required for the substrate specificity of human and mouse chondroitin sulfate hydrolase (conventional hyaluronidase-4) (2012), J. Biol. Chem., 287, 42119-42128.
[Li 2014] Li, R.; Yu, Q.; Han, L.; Rong, L.; Yang, M.; An, M. Isolation and enzymatic characterization of the first reported hyaluronidase from Yak (Bos grunniens) testis (2014), Korean J. Chem. Engin., 31, 2027-2034.
[Ferrer 2013] Ferrer, V.P.; de Mari, T.L.; Gremski, L.H.; Trevisan Silva, D.; da Silveira, R.B.; Gremski, W.; Chaim, O.M.; Senff-Ribeiro, A.; Nader, H.B.; Veiga, S.S. A novel hyaluronidase from brown spider (Loxosceles intermedia) venom (Dietrich's Hyaluronidase): from cloning to functional characterization (2013), PLoS Negl. Trop. Dis., 7, e2206.
[Horta 2014] Horta, C.C.; Magalhaes, B.d.e..F.; Oliveira-Mendes, B.B.; do Carmo, A.O.; Duarte, C.G.; Felicori, L.F.; Machado-de-Avila, R.A.; Chavez-Olortegui, C.; Kalapothakis, E. Molecular, immunological, and biological characterization of Tityus serrulatus venom hyaluronidase: new insights into its role in envenomation (2014), PLoS Negl. Trop. Dis., 8, e2693.
[Jin 2014] Jin, P.; Kang, Z.; Zhang, N.; Du, G.; Chen, J. High-yield novel leech hyaluronidase to expedite the preparation of specific hyaluronan oligomers (2014), Sci. Rep., 4, 4471.
[Vivas-Ruiz 2019] Vivas-Ruiz, D.E.; Gonzalez-Kozlova, E.E.; Delgadillo, J.; Palermo, P.M.; Sandoval, G.A.; Lazo, F.; Rodriguez, E.; Chavez-Olortegui, C.; Yarleque, A.; Sanchez, E.F. Biochemical and molecular characterization of the hyaluronidase from Bothrops atrox Peruvian snake venom (2019), Biochimie, 162, 33-45 .
[Xin 2018] Xin, Y.; Hao, M.; Fan, G.; Zhang, Y.; Zheng, M.; Zhang, L. Affinity adsorption of bovine hyaluronidase with ligands targeting to active site (2018), J. Chromatogr. B Analyt. Technol. Biomed. Life Sci., 1092, 422-431 .
[Bhavya 2016] Bhavya, J.; Vineetha, M.; Sundaram, P.; Veena, S.; Dhananjaya, B.; More, S. Low-molecular weight hyaluronidase from the venom of Bungarus caeruleus (Indian common krait) snake isolation and partial characterization (2016), J. Liq. Chromatogr. Relat. Technol., 39, 203-208 .
[Park 2018] Park, C.; Kim, Y.H.; Lee, S.R.; Park, S.; Jung, Y.; Lee, Y.; Kim, J.S.; Eom, T.; Kim, J.S.; Lee, D.M.; Song, B.S.; Sim, B.W.; Kim, S.U.; Chang, K.T.; Kim, E. Characterization of recombinant bovine sperm hyaluronidase and identification of an important Asn-X-Ser/Thr motif for its activity (2018), J. Microbiol. Biotechnol., 28, 1547-1553 .